ATP:L-glutamine N5-phosphotransferase
KEGG reaction R11941

Equation:
ATP + L-Glutamine + H2O <=> AMP + Orthophosphate + N5-Phospho-L-glutamine

Compounds:
- H2O (C00001, H2O)
- ATP (C00002, C10H16N5O13P3)
- Orthophosphate (C00009, H3PO4)
- AMP (C00020, C10H14N5O7P)
- L-Glutamine (C00064, C5H10N2O3)
- N5-Phospho-L-glutamine (C21785, C5H11N2O6P)

Substrate-product pairs:
- ATP / AMP (RC00002)
- L-Glutamine / N5-Phospho-L-glutamine (RC03516)

Enzymes:
- glutamine kinase (EC 2.7.3.13)

Orthologs:
- glutamine kinase (K22424)

Cross-references:
- RHEA: 55583
